Operon: yhaJ
Organism: Escherichia coli K-12 MG1655
Source: RegulonDB 14.5
Location: 3253318-3254214, reverse strand
Promoter sequences: the transcription start is the capital letter

Genes in order:
1. yhaJ (b3105): DNA-binding transcriptional activator YhaJ

Transcription units:
- yhaJ; activated by YhaJ. Weak evidence.
